2,5-DCP (cpd04006) in ModelSEED biochemistry

formula C6H4Cl2O, charge 0, mass 162.0; SMILES Oc1cc(Cl)ccc1Cl; InChIKey RANCECPPZPIPNO-UHFFFAOYSA-N

Synonyms: 2,5-Dichlorophenol; 2,5-dichlorophenol

KEGG C06602; MetaCyc 25-DICHLOROPHENOL

Formed in:
- 2,4,5-Trichloro-2,5-cyclohexadiene-1-ol <=> H+ + Cl- + 2,5-DCP (rxn03780)
Consumed in:
- 2,5-DCP + Donor-H2 <=> Cl- + 3-Chlorophenol + Acceptor (rxn20862, EC 1.97.1.-)